Regulon: HspR regulon
Organism: Corynebacterium diphtheriae NCTC 13129
Source: RegPrecise 3
Regulator type: Transcription factor
Regulation mode: repressor
Size: 5 genes in 3 operons
Method: comparative genomics reconstruction; positions are relative to the first gene's start codon
Biological process: Heat shock response
Effector: Heat shock
Regulator family: MerR
Regulator locus tag: DIP2117
Regulog: HspR - Corynebacteriaceae

Regulated operons:
- dnaJ-hspR. Site: TCCAGCAGAAGATGCTCAA at -131 (score 4.9). Genes: dnaJ (DIP2118): Chaperone protein DnaJ; hspR (DIP2117): Heat shock response transcriptional regulator HspR, MerR family.
- dnaK-grpE. Site: TTGAGTGACACCGGCTCAA at -123 (score 6). Genes: dnaK (DIP2120): Chaperone protein DnaK; grpE (DIP2119): Heat shock protein GrpE.
- clpB. Site: TTGAGTGGAACAAACTCAA at -76 (score 6.5). Genes: clpB (DIP2104): ATP-dependent chaperone ClpB.
